A drug group

## Class
Neuropsychiatric agent
DG01571  Nicotinic cholinergic receptor partial agonist
Unclassified
DG01715  Drugs for nicotine dependence

This drug group is Varenicline.
KEGG drug group DG00995

## Members
D08669  Varenicline (INN)
D06282  Varenicline tartrate (JAN/USAN)  <JP/US>

## Comment
ATC code: N07BA03 S01XA28
